MNXR169919: tRNA-5-methyluridine(54) 2-sulfurtransferase

Reaction: 5-methyluridine(54) in tRNA + [TtuB sulfur-carrier protein]-C-terminal-Gly-aminoethanethioate + ATP + H2O = [TtuB sulfur-carrier protein]-C-terminal Gly-Gly + 5-methyl-2-thiouridine(54) in tRNA + diphosphate + AMP
Not balanced or not checked.
EC numbers: 2.8.1.15 (tRNA-5-methyluridine(54) 2-sulfurtransferase)

The same reaction in each source database:
- Rhea 52720: [TtuB sulfur-carrier protein]-C-terminal-Gly-aminoethanethioate + 5-methyluridine(54) in tRNA + ATP + H2O = [TtuB sulfur-carrier protein]-C-terminal Gly-Gly + 5-methyl-2-thiouridine(54) in tRNA + AMP + diphosphate + H(+)
